An enzyme

The enzyme described above: Deleted entry
EC 3.4.21.23
Class: Hydrolases > Acting on peptide bonds (peptidases) > Serine endopeptidases

Comment
  Deleted entry: Vipera russelli proteinase

History
  EC 3.4.21.23 created 1978, deleted 1992
